SACE_5794 regulon
Saccharopolyspora erythraea NRRL 2338, RegPrecise 3

Regulator family: GntR/Others
Regulator locus tag: SACE_5794
Regulog: SACE_5794 - Frankineae/Propionibacterineae/Pseudonocardiaceae
Regulator type: Transcription factor
Size: 4 genes in 4 operons
Method: comparative genomics reconstruction; positions are relative to the first gene's start codon

Regulated operons:
- Arth_3540. Site: CTTGTTGTATACAGTTCG at -70 (score 5.6). Genes: Arth_3540 (SACE_5793): Major facilitator superfamily transporter.
- Arth_3539. Site: CGAACTGTATACAACAAG at -39 (score 5.6). Genes: Arth_3539 (SACE_5792): Protein of unknown function DUF2848.
- Arth_3542. Site: TTGTTGGTATACAACCAT at -49 (score 3.9). Genes: Arth_3542 (SACE_5795): Nitrilase/cyanide hydratase and apolipoprotein N-acyltransferase.
- SACE_5794. Site: ATGGTTGTATACCAACAA at -69 (score 3.9). Genes: SACE_5794: Transcriptional regulator, GntR family.
